# FAP: Insulin-mediated adipogenesis
Organism: Homo sapiens
SIGNOR pathway: SIGNOR-FapINS

Insulin pro-adipogenic effects are mainly mediated through the PI3K/AKT pathway, which is responsible for the phosphorylation and subsequent nuclear exclusion of anti-adipogenic transcription factors, such as the forkhead proteins FOXO1 and FOXA2. Another target of AKT-mediated modulation is GATA2 that exerts its anti-adipogenic activity through direct inhibition of several adipogenic factors, including PPARγ.

Causal relations, from stimulus to outcome:
1. INS (Insulin) [extracellular] up-regulates the activity of INSR [receptor] by binding.
  Evidence (PMID 16956584; Cricetulus griseus): Insulin binds to the alpha subunit of the insulin receptor (IR) on the cell surface.
  Evidence (PMID 2550426; Homo sapiens): Our previous studies indicated that amino acid residues 240-250 in the cysteine-rich region of the human insulin receptor alpha-subunit constitute a site in which insulin binds.
2. INSR (Insulin receptor) [receptor] up-regulates the activity of INSR [receptor] by phosphorylation at Tyr992 (DGPLGPLyASSNPEY), Tyr1355 (SLGFKRSyEEHIPYT), Tyr1189 (RDIYETDyYRKGGKG), Tyr1011 (DVFPCSVyVPDEWEV), Tyr999 (YASSNPEyLSASDVF), Tyr1361 (SYEEHIPyTHMNGGK), Tyr1190 (DIYETDYyRKGGKGL), Tyr1185 (FGMTRDIyETDYYRK).
  Evidence (PMID 3166375; in vitro): This approach revealed that insulin stimulates autophosphorylation of the insulin-receptor beta-subunit in vitro on at least seven tyrosine residues distributed among three distinct domainsAt least two further tyrosine residues appeared to be phosphorylated after those in domains 2 and 3. These residues probably residue within a domain lying in close proximity to the inner face of the plasma membrane containing tyrosines 953, 960 and 972
  Evidence (PMID 2449432; in vitro): We identified the major autophosphorylation sites in the insulin receptor and correlated their phosphorylation with the phosphotransferase activity of the receptor on synthetic peptides. We conclude that 1) autophosphorylation of the insulin receptor begins by phosphorylation of Tyr-1146 and either Tyr-1150 or Tyr-1151;
3. INSR [receptor] up-regulates the activity of PI3K (complex) by phosphorylation at Tyr607 (NENTEDQySLVEDDE), Tyr368 (STKMHGDyTLTLRKG), Tyr580 (LRKTRDQyLMWLTQK).
  Evidence (PMID 8385099; Chlorocebus aethiops, COS-7 cell): The alpha-type 85-kDa subunit of phosphatidylinositol 3-kinase is phosphorylated at tyrosines 368, 580, and 607 by the insulin receptor.
4. PI3K (complex: PIK3R1, PIK3CA) up-regulates the quantity of PIP3 (small molecule) [receptor].
  Evidence (PMID 21798082; Homo sapiens): Phosphorylated irs then acts as docking site to recruit and activate phosphatidylinositol-3-kinase (pi3k) which phosphorylates membrane phospholipids, generating phosphoinositide-3,4,5-triphosphate (pip3) from phosphoinositide-4,5-biphosphate. (pip2).
5. PI3K (complex) up-regulates the quantity of PIP3 (small molecule) [receptor] by chemical modification.
  Evidence (PMID 12040186; Homo sapiens): The activated PI3K converts the plasma membrane lipid phosphatidylinositol-4,5-bisphosphate [PI(4,5)P2] to phosphatidylinositol-3,4,5-trisphosphate [PI(3,4,5)P3].
  Evidence (PMID 24647478; Homo sapiens): Stimulation of tyrosine kinase receptors initiates a signaling cascade that activates pi3k. Activated pi3k uses pip2 to generate pip3, 24647478
6. PI3K (complex) up-regulates the activity of AKT (protein family) (indirect).
  Evidence (PMID 19573809; Homo sapiens, breast cancer cell): However, here we show through phosphoprotein profiling and functional genomic studies that many PIK3CA mutant cancer cell lines and human breast tumors exhibit only minimal AKT activation and a diminished reliance on AKT for anchorage-independent growth
  Evidence (PMID 12167717; Homo sapiens): PKB induction requires phosphorylation of two critical residues, threonine 308 in the activation loop and serine 473 near the carboxyl terminus. Membrane localization of PKB was found to be a primary determinant of serine 473 phosphorylation. PI3K activity was equally important for promoting phosphorylation of serine 473,
7. PIP3 (small molecule) [receptor] up-regulates the activity of AKT (protein family) by relocalization.
  Evidence (PMID 23633519; Homo sapiens, prostate gland cancer cell): Akt is a serine-threonine protein kinase that plays important roles in cell growth, proliferation and apoptosis. It is activated after binding to phosphatidylinositol phosphates pips) with phosphate groups at positions 3,4 and 3,4,5 on the inositol ring.
  Evidence (PMID 23119004; Homo sapiens): Binding of IGF to IGF-1R activates PI3K to generate PIP3 which in turn recruits and activates proteins that contain a pleckstrin homology ph) domain, including AKT and PDK1.
8. PIP3 (small molecule) [receptor] up-regulates the activity of PDPK1 by relocalization.
  Evidence (PMID 21798082; Homo sapiens): Pip3 acts in turn as a docking site for two kinases, phosphoinositide-dependent kinase 1 (PDK1) and AKT, and the subsequent phosphorylation of AKT at serine 308 by PDK1, leading to AKT activation.
  Evidence (PMID 9637919; Chlorocebus aethiops): In response to PDGF, binding of ptdlns (3,4,5)p3 and/or ptdlns(3,4)p2 to the PH domain of PDK-1 causes its translocation to the plasma membrane where it co-localises with PKB, significantly contributing to the scale of PKB activation.
9. PIP3 (small molecule) [receptor] up-regulates the activity of PDPK1 by chemical activation.
  Evidence (PMID 9094314; in vitro): We tested the kinase in the presence of several inositol phospholipids and found that only low micromolar concentrations of the D enantiomers of either phosphatidylinositol 3,4,5-triphosphate (PtdIns(3,4,5)P3) or PtdIns(3,4)P2 were effective in potently activating the kinase, which has been named PtdIns(3,4,5)P3-dependent protein kinase-1 (PDK1)
10. AKT (protein family: AKT1, AKT2, AKT3) down-regulates the activity of GATA2 [nuclear factor] by phosphorylation at Ser401 (QTRNRKMsNKSKKSK).
  Evidence (PMID 15837948; Homo sapiens, monocyte; PI-3K/Akt-dependent manner.): We show that insulin induces gata2 phosphorylation on serine 401 in a pi-3k/akt-dependent manner. Insulin-dependent phosphorylation of serine 401 impairs gata2 translocation to the nucleus and its dna binding activity
11. AKT (protein family) down-regulates the activity of FOXO1 [nuclear factor] by phosphorylation at Ser319 (TFRPRTSsNASTISG), Thr24 (LPRPRSCtWPLPRPE), Ser256 (SPRRRAAsMDNNSKF).
  Evidence (PMID 11237865; Homo sapiens): The transcription factor, forkhead in rhabdomyosarcoma (fkhr), is phosphorylated at three amino acid residues (thr-24, ser-256 and ser-319) by protein kinase b (pkb)alpha.Fkhr (forkhead in rhabdomyosarcoma), afx (all1 fused gene from chromosome x) and fkhrl1 (fkhr-like 1) are phosphorylated directly by pkb in cells, preventing them from stimulating gene transcription and leading to their exit from the nucleus
  Evidence (PMID 10377430; in vitro, CV-1 cell): Here we show that the activation of phosphatidylinositol 3 (PI3) kinase by extracellular growth factors induces phosphorylation, nuclear export, and transcriptional inactivation of FKHR1, a member of the FKHR subclass of the forkhead family of transcription factors. Protein kinase B (PKB)/Akt, a key mediator of PI3 kinase signal transduction, phosphorylated recombinant FKHR1 in vitro at threonine-24 and serine-253. Mutants FKHR1(T24A), FKHR1(S253A), and FKHR1(T24A/S253A) were resistant to both PKB/Akt-mediated phosphorylation and PI3 kinase-stimulated nuclear export.
  Evidence (PMID 10377430; in vitro, CV-1 cell): Here we show that the activation of phosphatidylinositol 3 (PI3) kinase by extracellular growth factors induces phosphorylation, nuclear export, and transcriptional inactivation of FKHR1, a member of the FKHR subclass of the forkhead family of transcription factors. Protein kinase B (PKB)/Akt, a key mediator of PI3 kinase signal transduction, phosphorylated recombinant FKHR1 in vitro at threonine-24 and serine-253. Mutants FKHR1(T24A), FKHR1(S253A), and FKHR1(T24A/S253A) were resistant to both PKB/Akt-mediated phosphorylation and PI3 kinase-stimulated nuclear export. These results indicate that phosphorylation by PKB/Akt negatively regulates FKHR1 by promoting export from the nucleus.
  Evidence (PMID 18423396; Mus musculus, MEF cell): Akt1/PKBalpha was found to be the major regulator of phosphorylation and nuclear export of FoxO1, whose presence in the nucleus strongly attenuates adipocyte differentiation
  Evidence (PMID 21798082; Homo sapiens): Akt inactivates protein degradation by phosphorylating and thus repressing the transcription factors of the foxo family, and stimulates protein synthesis via the mammalian target of rapamycin (mtor) and glycogen synthase kinase 3b (gsk3b).
  Evidence (PMID 21440011; Homo sapiens): Phosphorylation of FoxOs by Akt inhibits transcriptional functions of FoxOs and contributes to cell survival, growth and proliferation.The PI3K/Akt signaling regulates cell proliferation and survival in part by phosphorylating FoxOs to promote their interaction with 14-3-3 protein that results in nuclear exclusion and eventual ubiquitin proteasome pathway (UPP)-dependent degradation of FoxOs
12. AKT (protein family) down-regulates FOXO1 [nuclear factor] by relocalization.
  Evidence (PMID 18423396; Mus musculus, MEF cell): Akt1/PKBalpha was found to be the major regulator of phosphorylation and nuclear export of FoxO1, whose presence in the nucleus strongly attenuates adipocyte differentiation
13. AKT (protein family) down-regulates FOXA2 [nuclear factor] by phosphorylation.
  Evidence (PMID 14500912; Homo sapiens): Foxa-2 physically interacts with Akt, a key mediator of the phosphatidylinositol 3-kinase pathway and is phosphorylated at a single conserved site (T156) that is absent in Foxa-1 and Foxa-3 proteins. This Akt phosphorylation site in Foxa-2 is highly conserved from mammals to insects. Mutant Foxa-2T156A is resistant to Akt-mediated phosphorylation, nuclear exclusion, and transcriptional inactivation of Foxa-2-regulated gene expression.
14. AKT (protein family) down-regulates the activity of FOXA2 [nuclear factor] by phosphorylation at Thr156 (KTYRRSYtHAKPPYS).
  Evidence (PMID 14500912; Homo sapiens): Foxa-2 physically interacts with Akt, a key mediator of the phosphatidylinositol 3-kinase pathway and is phosphorylated at a single conserved site (T156) that is absent in Foxa-1 and Foxa-3 proteins. This Akt phosphorylation site in Foxa-2 is highly conserved from mammals to insects. Mutant Foxa-2T156A is resistant to Akt-mediated phosphorylation, nuclear exclusion, and transcriptional inactivation of Foxa-2-regulated gene expression.
15. PDPK1 (3-phosphoinositide-dependent protein kinase 1) up-regulates the activity of AKT (protein family) by phosphorylation at Thr308 (KDGATMKtFCGTPEY).
  Evidence (PMID 15743829; Homo sapiens): 3-phosphoinositide-dependent kinase 1 (PDK1) phosphorylates the activation loop of a number of protein serine/threonine kinases of the AGC kinase superfamily, including protein kinase B (PKB; also called Akt),
  Evidence (PMID 15718470; Homo sapiens): Akt/PKB activation requires the phosphorylation of Thr308 in the activation loop by the phosphoinositide-dependent kinase 1 (PDK1) and Ser473 within the carboxyl-terminal hydrophobic motif by an unknown kinase.
  Evidence (PMID 9512493; Homo sapiens, muscle, skeletal muscle, myotube): The activation of PKBbeta and PKBamma by PDK11 was accompanied by the phosphorylation of the residues equivalent to Thr308 in PKBalpha, namely Thr309 (PKBbeta) and Thr305 (PKBgamma)
  Evidence (PMID 12808134; Mus musculus): Akt1 and akt2 are phosphorylated and activated by the protein kinase pdk1 at thr-308 or thr-309, respectively, in the activation t-loop, and further activation occurs through phosphorylation at ser-473 or ser-474, respectively. In this paper, we demonstrate that this is indeed the case, and report the purification and initial characterization of a 3 phosphoinositide-dependent protein kinase, pdk1, which activates pkb by phosphorylating it at thr308. Akt is directly phosphorylated and activated by pdk1. Akt/pkb activation requires the phosphorylation of thr308 in the activation loop by the phosphoinositide-dependent kinase 1 (pdk1).
  Evidence (PMID 10226025; Rattus norvegicus, brain): Protein kinase B (PKB) is activated by phosphorylation of Thr308 and of Ser473. Thr308 is phosphorylated by the 3-phosphoinositide-dependent protein kinase-1 (PDK1) but the identity of the kinase that phosphorylates Ser473 (provisionally termed PDK2) is unknown.
16. PDPK1 up-regulates the activity of PDPK1 by phosphorylation at Ser241 (SKQARANsFVGTAQY).
  Evidence (PMID 10455013; Homo sapiens): Pdk1 is itself phosphorylated in vivo and whether phosphorylation plays a role in regulating its activity/ phosphorylation of ser-241 is essential for the activity of 3-phosphoinositide-dependent protein kinase-1
  Evidence (PMID 11481331; Homo sapiens): In terms of the modulation of PDK1 activity by reversible phosphorylation, five pS sites have been identified on PDK1 in vivo, but only one of these sites, Ser-241 in the activation loop of PDK1, is essential for activity. It seems likely that PDK1 autophosphorylates itself on this residue.
17. PDPK1 acts, with unknown effect, on PDPK1 by phosphorylation at Ser25 (VVLCSCPsPSMVRTQ), Ser410 (GLPQRSGsNIEQYIH), Ser396 (SSSSSSHsLSASDTG), Ser393 (MQVSSSSsSHSLSAS).
  Evidence (PMID 10455013; Homo sapiens): 3-phosphoinositide-dependent protein kinase-1 (pdk1) expressed in unstimulated 293 cells was phosphorylated at ser-25, ser-241, ser-393, ser-396 and ser-410 and the level of phosphorylation of each site was unaffected by stimulation with insulin-like growth factor-1. Mutation of ser-241 to ala abolished pdk1 activity, whereas mutation of the other phosphorylation sites individually to ala did not affect pdk1 activity
18. PDPK1 destabilizes PDPK1 by phosphorylation at Ser241 (SKQARANsFVGTAQY).
  Evidence (PMID 12177059; in vitro): PDK1 kinase activity is negatively regulated by binding to 14-3-3 through the PDK1 autophosphorylation site Ser-241. PDK1 binds to 14-3-3 in vivo and in vitro through the residues surrounding the autophosphorylation site Ser-241 and that the association is achieved only when Ser-241 has been phosphorylated
19. GATA2 (Endothelial transcription factor GATA-2) [nuclear factor] down-regulates the activity of PPARG [nuclear factor].
  Evidence (PMID 20510530; Homo sapiens): GATA2 interacts directly with PPARG and C/EBP a , which may deplete PPARG involved in the promotion of adipogenesis
20. GATA2 [nuclear factor] down-regulates Adipogenesis (phenotype) (indirect).
  Evidence (PMID 11021798; Mus musculus): Constitutive gata-2 and gata-3 expression suppressed adipocyte differentiation and trapped cells at the preadipocyte stage.
21. FOXO1 (Forkhead box protein O1) [nuclear factor] down-regulates Adipogenesis (phenotype) (indirect).
  Evidence (PMID 12530968; Mus musculus): Constitutively active Foxo1 prevents the differentiation of preadipocytes, while dominant-negative Foxo1 restores adipocyte differentiation of fibroblasts from insulin receptor-deficient mice.
  Evidence (PMID 18423396; Mus musculus): Akt1/Pkb-alpha was found to be the major regulator of phosphorylation and nuclear export of Foxo1, whose presence in the nucleus strongly attenuates adipocyte differentiation.
  Evidence (PMID 12530968; Mus musculus): The present data provide a direct link between insulin signaling through Irs _ PI 3-kinase _ Akt and adipogenesis through Foxo1 phosphorylation. Inhibition of Foxo1 via phosphorylation appears to be required during the clonal expansion phase, and our data show that unrestrained Foxo1 activity prevents terminal differentiation.
22. FOXO1 [nuclear factor] represses the expression of PPARG [nuclear factor] by transcriptional regulation (indirect).
  Evidence (PMID 16670091; Rattus norvegicus): FOXO1 coexpression dose-dependently repressed transcription from either the PPARgamma 1 or PPARgamma2 promoter reporter by 65%, whereas insulin (100 nm, 20-24 h) either partially or completely reversed this effect.
23. FOXA2 (Hepatocyte nuclear factor 3-beta) [nuclear factor] increases the expression of DLK1 [receptor] by transcriptional regulation.
  Evidence (PMID 12865419; Mus musculus): Taken together, these data suggest that Foxa-2 is a direct transcriptional activator of the Pref-1 gene.
24. DLK1 (Protein delta homolog 1) [receptor] down-regulates Adipogenesis (phenotype) (indirect).
  Evidence (PMID 22640926; Homo sapiens): We conclude that DLK1(PREF1) is well expressed in human ASC and acts as a negative regulator of adipogenesis.
  Evidence (PMID 8500166; Mus musculus): This indicates that pref-1 functions as a negative regulator of adipocyte differentiation, possibly in a manner analogous to EGF-like proteins that govern cell fate decisions in invertebrates.
25. PPARG (Peroxisome proliferator-activated receptor gamma) [nuclear factor] up-regulates Adipogenesis (phenotype) (indirect).
  Evidence (PMID 16150867; Mus musculus): Adipocyte differentiation is regulated largely through the actions of the peroxisome proliferator-activated receptor (PPAR) gamma nuclear receptor

Genes: AKT1, AKT2, AKT3, DLK1, FOXA2, FOXO1, GATA2, INS, INSR, PDPK1, PIK3CA, PIK3R1, PPARG